Text mining of the figure suggests these Homo sapiens genes: IRF6, HIF1A, HIF3A, ARNT, EPAS1, ARNT2, VEGFD, VEGFB, PGF, VEGFA, VEGFC, TNF, IL6, VILL

Caption: Schematic figure illustrating the signaling pathway activation with mechanical ventilation and endotoxemia. Endotoxin-enhanced augmentation of mechanical stretch-mediated cytokine production and lung injury were reduced by the administration of enoxaparin and with HIF-1α homozygous knockout. HIF = hypoxia-inducible factor; IL = interleukin; LMWH = low-molecular-weight heparin; LPS = lipopolysaccharide; MIP-2 = macrophage inflammatory protein-2; ROS = reactive oxygen species; TNF-α = tumor necrosis factor-α; VEGF = vascular endothelial growth factor; VILI = ventilator-induced lung injury.
Paper: Low-Molecular-Weight Heparin Reduces Ventilation-Induced Lung Injury through Hypoxia Inducible Factor-1α in a Murine Endotoxemia Model. Li-Fu Li, et al. Int J Mol Sci. 2020 May;21(9):3097. PMC7247708, F8
Pathway figure: Schematic figure illustrating the signaling pathway activation with mechanical ventilation and endotoxemia
